Itga2b (MGI:MGI:96601)
GO-CAM causal activity model. Organism: Mus musculus.

Annotated activities:
- Itga2b has extracellular matrix binding [mutant phenotype: PMID 15031111]
- Itga2b acts causally upstream of or within cell-matrix adhesion (occurs in trophectoderm) [mutant phenotype: PMID 15031111]
Other statements:
- Itga2b (located in cell surface) [direct assay: PMID 14751927]
- Itga2b (located in external side of plasma membrane (part of stem cell)) [direct assay: PMID 18971422]
- Itga2b (located in external side of plasma membrane) [direct assay: PMID 12900455]
- Itga2b (located in focal adhesion (part of trophoblast cell; part of trophectoderm)) [direct assay: PMID 15031111]